Organism: Homo sapiens

Function:
Regulatory subunit of lactose synthase, changes the substrate specificity of galactosyltransferase in the mammary gland making glucose a good acceptor substrate for this enzyme. This enables LS to synthesize lactose, the major carbohydrate component of milk. In other tissues, galactosyltransferase transfers galactose onto the N-acetylglucosamine of the oligosaccharide chains in glycoproteins.

Enzyme or complex: Alpha-lactalbumin (LALBA, UniProt P00709)